Reaction: NADH + 3'-dehydro-ATP = 3 H(+) + ATP + NAD(+)
Mass and charge balanced.
Compounds:
- NADH (MNXM10; chebi:57945), C21H27N7O14P2, charge -2, SMILES NC(=O)C1=CN([C@@H]2O[C@H](COP(=O)([O-])OP(=O)([O-])OC[C@H]3O[C@@H](N4C=NC5=C4N=CN=C5N)[C@H](O)[C@@H]3O)[C@@H](O)[C@H]2O)C=CC1
- 3'-dehydro-ATP (MNXM4978; chebi:27782), C10H14N5O13P3, charge 0, SMILES NC1=NC=NC2=C1N=CN2[C@@H]1O[C@H](COP(=O)(O)OP(=O)(O)OP(=O)(O)O)C(=O)[C@H]1O
- H(+) (MNXM1; mnx:PROTON), H, charge 1, SMILES [H+]
- ATP (MNXM3; chebi:30616), C10H12N5O13P3, charge -4, SMILES NC1=NC=NC2=C1N=CN2[C@@H]1O[C@H](COP(=O)([O-])OP(=O)([O-])OP(=O)([O-])[O-])[C@@H](O)[C@H]1O
- NAD(+) (MNXM8; chebi:57540), C21H26N7O14P2, charge -1, SMILES NC(=O)C1=CC=C[N+]([C@@H]2O[C@H](COP(=O)([O-])OP(=O)([O-])OC[C@H]3O[C@@H](N4C=NC5=C4N=CN=C5N)[C@H](O)[C@@H]3O)[C@@H](O)[C@H]2O)=C1

The same reaction in each source database:
- KEGG: ATP + NAD+ <=> 3'-Keto-3'-deoxy-ATP + NADH + H+
- MetaCyc: ATP + NAD+ => H+ + 3'-dehydro-ATP + NADH
- ModelSEED: ATP + NAD = NADH + H+ + 3'-Keto-3'-deoxy-ATP

Names: R05668
EC numbers: 1.-.-.-
Source identifiers: KEGG R05668, MetaCyc RXN-9444, ModelSEED rxn03938
MetaNetX MNXR109748
